A KEGG ortholog group

## Reactions catalysed
Testosterone + NAD+ <=> Androstenedione + NADH + H+ (R01836)
Testosterone + NADP+ <=> Androstenedione + NADPH + H+ (R01838)
Epiandrosterone + NAD+ <=> 5alpha-Androstane-3,17-dione + NADH + H+ (R09956)
Dehydroepiandrosterone + NAD+ <=> 5-Androstene-3,17-dione + NADH + H+ (R09957)
Estradiol-17beta + NADP+ <=> Estrone + NADPH + H+ (R02353)

## Pathways
Steroid degradation (map00984)
Microbial metabolism in diverse environments (map01120)

## Functional classification
Enzymes > 1. Oxidoreductases > 1.1  Acting on the CH-OH group of donors > 1.1.1  With NAD+ or NADP+ as acceptor > 1.1.1.51  this ortholog

Name of this ortholog: 3(or 17)beta-hydroxysteroid dehydrogenase
KEGG ortholog K05296
EC: 1.1.1.51

## Cross-references
COG: COG1028
GO: 0030283

## References
Schultz RM et al. 3(17)beta-Hydroxysteroid dehydrogenase of Pseudomonas testosteroni. A convenient purification and demonstration of multiple molecular forms. J Biol Chem 252:3775-83 (1977) PMID:193845
Horinouchi M et al. Steroid degradation genes in Comamonas testosteroni TA441: Isolation of genes encoding a Delta4(5)-isomerase and 3alpha- and 3beta-dehydrogenases and evidence for a 100 kb steroid degradation gene hot spot. J Steroid Biochem Mol Biol 122:253-63 (2010) doi:10.1016/j.jsbmb.2010.06.002
